Organism: Helicobacter pylori (strain DSM 105292 / G27)

Sub-pathway: S-adenosyl-L-methionine from L-methionine
Step 1 of 1: S-adenosylmethionine synthase, gene metK (HPG27_181), UniProt B5Z9W8, EC 2.5.1.6
  L-methionine + ATP + H2O = S-adenosyl-L-methionine + phosphate + diphosphate [RHEA:21080]
  Cofactors: Mg(2+), K(+)
  Location: Cytoplasm
  Evidence for the pathway: by sequence model

Pathway: S-adenosyl-L-methionine biosynthesis (amino-acid biosynthesis) in Helicobacter pylori (strain DSM 105292 / G27).
